Pyridoxine metabolism in Mycobacterium tuberculosis
Subsystem of Rienksma2014 - Genome-scale constraint-based metabolic model of M.tuberculosis (BioModels MODEL1411110000), a genome-scale metabolic model of Mycobacterium tuberculosis. It holds 4 reactions and 3 genes.

- L-Glutamine + D-Glyceraldehyde 3-phosphate + D-Ribulose 5-phosphate => Orthophosphate + 3 H2O + L-Glutamate + Pyridoxal phosphate in the cytoplasm. R07456 (EC 4.3.3.6), encoded by Rv2604c.
- Oxygen + Pyridoxine phosphate <=> Hydrogen peroxide + Pyridoxal phosphate in the cytoplasm. R00278 (EC 1.4.3.5), encoded by Rv2607.
- H2O + Oxygen + Pyridoxamine phosphate <=> NH3 + Hydrogen peroxide + Pyridoxal phosphate in the cytoplasm. R00277 (EC 1.4.3.5), encoded by Rv2607.
- ATP + Pyridoxine <=> ADP + Pyridoxine phosphate in the cytoplasm. R01909 (EC 2.7.1.35), encoded by Rv2606c.

Genes: Rv2604c, Rv2606c, Rv2607